Reactions in the pentose phosphate pathway associated with 6-phospho-D-gluconoate synthesis
Evaluation of Genome-Scale Model Reconstruction Strategies for Lentilactobacillus kefiri DH5 and Deciphering Its Metabolic Network. Maryam. A. Esembaeva, et al. Metabolites. 2025 Dec;15(12). PMC12735268, F3

Reactions in the pentose phosphate pathway associated with 6-phospho-D-gluconoate synthesis. (A) Classical reactions cascade; (B) hypothesis of potential shunt through D-gluconate. Blue rectangles highlight enzymes which are present in the L. kefiri genome, and red highlights those which are missing. Created in (https://BioRender.com)
